NrdR regulon
Mesorhizobium sp. BNC1, RegPrecise 3

Biological process: Deoxyribonucleotide biosynthesis
Effector: Deoxyribonucleotides
Regulator family: NrdR
Regulator locus tag: Meso_1135
Regulog: NrdR - Rhizobiales
Regulator type: Transcription factor
Regulation mode: repressor
Size: 2 genes in 2 operons
Method: comparative genomics reconstruction; positions are relative to the first gene's start codon

Regulated operons:
Operon nrdA
  Site: CTACTAAATATAGCCC at -310 (score 3.9)
  nrdA (Meso_2703): Ribonucleotide reductase of class Ia (aerobic), alpha subunit (EC 1.17.4.1)
Operon nrdJ
  Sites: ACACAATATCTAGCGT at -530 (score 5.2); ATGCTATATTTAGCGT at -284 (score 4.7)
  nrdJ (Meso_1332): Ribonucleotide reductase of class II (coenzyme B12-dependent) (EC 1.17.4.1)
